Organism: Pseudomonas aeruginosa PAO1
Source: PAMDB

Proteins:
Phosphoglycerate kinase (pgk, PA0552); Glucose-6-phosphate isomerase (pgi, PA4732); fructose-1,6-bisphosphate aldolase Fructose-1,6-bisphosphate triosephosphate-lyase (fda, PA0555); Phosphoglucomutase (pgm, PA5131); Enolase (eno, PA3635); Fructose-1,6-bisphosphatase class 1 (fbp, PA5110); Triosephosphate isomerase (tpiA, PA4748); Phosphoenolpyruvate synthase (ppsA, PA1770); Pyruvate kinase II (pykA, PA4329); Glyceraldehyde-3-phosphate dehydrogenase A (gapA, PA3195); Pyruvate kinase I (pykF, PA1498); probable aldolase (PA0224); probable glyceraldehyde-3-phosphate dehydrogenase triosephosphate dehydrogenase (PA2323); probable aldolase 4-hydroxy-2-oxoglutarate aldolase; 2-keto-3-deoxy-6-phosphogluconate aldolase (PA3131); probable glyceraldehyde-3-phosphate dehydrogenase (PA3001); probable aldolase (PA2843); probable aldolase (PA3430)

Metabolites:
Hydrogen ion; ADP; ATP; AMP; Water; NADH; NAD+; phosphate; pyruvate; glycerone phosphate; phosphoenolpyruvate; 3-phospho-D-glycerate; D-glyceraldehyde 3-phosphate; 1,3-bisphospho-D-glycerate; 2-phospho-D-glycerate; β-D-glucose 6-phosphate; β-D-fructofuranose 6-phosphate; fructose 1,6-bisphosphate

Reactions of these enzymes among the pathway's metabolites:
1. fructose 1,6-bisphosphate <=> glycerone phosphate + D-glyceraldehyde 3-phosphate; enzyme: fructose-1,6-bisphosphate aldolase Fructose-1,6-bisphosphate triosephosphate-lyase (fda), probable aldolase 4-hydroxy-2-oxoglutarate aldolase; 2-keto-3-deoxy-6-phosphogluconate aldolase (PA3131), probable aldolase (PA2843), probable aldolase (PA3430)

Pathway: glycolysis I (from glucose 6-phosphate) (GLYCOLYSIS)